UMP biosynthesis via de novo pathway in Erwinia tasmaniensis (strain DSM 17950 / CFBP 7177 / CIP 109463 / NCPPB 4357 / Et1/99)

Class: Pyrimidine metabolism

Sub-pathway: (S)-dihydroorotate from bicarbonate
Step 3 of 3: Dihydroorotase, gene pyrC (ETA_20520), UniProt B2VDJ8, EC 3.5.2.3
  (S)-dihydroorotate + H2O = N-carbamoyl-L-aspartate + H(+) [RHEA:24296]
  Cofactors: Zn(2+)
  Evidence for the pathway: by sequence model

Sub-pathway: orotate from (S)-dihydroorotate (quinone route)
Step 1 of 1: Dihydroorotate dehydrogenase (quinone), gene pyrD (ETA_21150), UniProt B2VC84, EC 1.3.5.2
  (S)-dihydroorotate + a quinone = orotate + a quinol [RHEA:30187]
  Cofactors: FMN
  Location: Cell membrane; Peripheral membrane protein
  Evidence for the pathway: by sequence model

Sub-pathway: UMP from orotate
Step 1 of 2: Orotate phosphoribosyltransferase, gene pyrE (ETA_00620), UniProt B2VF77, EC 2.4.2.10
  orotidine 5'-phosphate + diphosphate = orotate + 5-phospho-alpha-D-ribose 1-diphosphate [RHEA:10380]
  Cofactors: Mg(2+)
  Evidence for the pathway: by sequence model
